Organism: Mus musculus

Ligands in cell-cell communication lists:
Ptn (Pleiotrophin): listed by Ding 2016

Receptor: Atp5f1c
Protein name: ATP synthase F(1) complex subunit gamma, mitochondrial